Curated chemical-gene interactions, Comparative Toxicogenomics Database
Organism: Mus musculus

The compound results in increased expression of mRNA:
- Ada, Ahsg, Aloxe3, Alpl, Angptl4, Ankrd17, Apoc2, Apod, Areg, Arg1, Arg2, Arhgap24, Arid5a, Arl4d, Arl8a, Atf3, Aurka, Aurkb, B9d1, Bfar, Birc5, Calcb, Camp, Ccl12, Ccl17, Ccl2, Ccl3, Ccl7, Ccl8, Ccl9, Ccn1, Ccnb2, Cd177, Cd209c, Cdc20, Cdca3, Cdca8, Cdk1, Cdkn1a, Ceacam10, Cenpm, Cfb, Ch25h, Chi3l1, Cilk1, Ckb, Cks1b, Clcnkb, Cldn3, Cldn4, Clec11a, Clu, Col18a1, Col1a1, Col1a2, Col5a1, Col5a2, Col5a3, Cpn1, Cpne8, Cthrc1, Cxcl1, Cxcl10, Cxcl14, Cxcl2, Dctn5, Ddit4, Defb5, Dera, Dio3, Dll1, Dusp1, Edn1, Egr2, Eln, Errfi1, F3, Sack1d, Fbp1, Fetub, Fgl1, Fkbp5, Foxj1, Ftl1, Gbp2, Gdf15, Gins2, Gjb3, Gjb5, Gldc, Gp1bb, Ackr5, Gpr19, Gpx7, Hilpda, Hmox1, Hs3st1, Hspa1a, Hspa1b, Igf1, Igfbp3, Igfbp6, Il11, Il4i1, Ints2, Ip6k3, Isyna1, Itga2b, Kcnq1, Kif18b, Kif22, Kifc5b, Klf15, Krtap17-1, Lbh, Lgals1, Lox, Lrg1, Ly6a, Ly6c1, Ly6f, Ly6i, Macf1, Map3k6, Mark3, Slc68a1, Mfsd2a, Mlph, Mmp23, Mmp9, Mov10, Mrc2, Mt2, Mup12, Mxd3, Mybl2, Myc, Myt1, Ncapd2, Nfic, Ngf, Nkd1, Nnat, Nrip3, Ntrk2, Olfml3, Orm1, Orm2, Osgin1, Pappa (PMID 18978301)
- Pask, Pf4, Pgf, Pla1a, Pla2g5, Plat, Plaur, Prrx2, Prss22, Prtn3, Ptger1, Ptk2b, Ptx3, Pycr1, Qsox1, Rcn3, Rgs16, Rnf220, Rras2, S100a14, S100a8, S100a9, Saa2, Saa3, Sdcbp2, Sdf2l1, Sema7a, Serpina1b, Serpina3m, Serpine1, Sfn, Sfrp1, Sgk1, Slpi, Snta1, Son, Sphk1, Spon2, Sprr1a, Synpo2l, Tcf19, Tcf23, Tex19.1, Tgm1, Timp1, Timp3, Tinagl1, Tk1, Tmem221, Tmem242, Tmem37, Tnc, Tnfaip6, Tnfrsf12a, Tor2a, Traf7, Trim54, Trmt2a, Ttc39b, Tubb6, Ubl4a, Zfp414 (PMID 18978301)
- Gstp1, Slc22a4 (PMID 38768835)
- Gstm5 (PMID 31020322)
- Tff1 (PMID 19880587)
- Uchl1 (PMID 18687389)

The compound results in decreased expression of mRNA:
- Cyp19a1, Gclc, Gclm, Gpx1, Gpx3, Gpx4, Gpx5, Gpx6, Gsr, Gss, Gsta3, Gsta4, Gstk1, Gstm2, Gstm4, Gsto2, Gstp1, Gstt1, Gstt2 (PMID 31020322)
- Ackr4, Aox3, Ces1f, Ces1g, Cldn10, Cyp2f2, Edn2, Fmo3, Gabrp, Hrh2, Nckap5, Pon1, Scgb1a1, Scgb3a2, Thrsp (PMID 18757308)
- Aldh1a1, Cbr2 (PMID 19438287)
- Bpifa1, Scgb3a1 (PMID 20522644)
- Ppara (PMID 25689681)

The compound results in decreased expression of protein:
- Aco2, Actr1b, Aldh1a1, Aldh2, Atp5f1a, Atp5f1b, Cbr2, Cyb5a, Cyp2f2, Eef2, Ezr, Gstm1, Lasp1, Lmna, Por, Pts, Rangap1, Rps27a, Sdha, Wdr1 (PMID 19438287)
- Cdkn1b (PMID 18687389)
- Cldn10 (PMID 18757308)
- Gsta3 (PMID 10959795)
- Scgb1a1 (PMID 18978301)

The compound results in increased expression of protein:
- Actb, Alb, Krt19, Raet1b, Trf, Tuba1a (PMID 19438287)
- Foxa1, Foxa2, Sox17, Sox2 (PMID 16239640)
- Hmgb1, S100a8, Saa3 (PMID 21399660)
- Ascl1, Syp (PMID 20554700)
- Hmox1, Hspb1 (PMID 14550745)
- Tff1, Tff2 (PMID 19880587)
- Gstp1 (PMID 10959795)
- Tnc (PMID 18978301)
- Uchl1 (PMID 18687389)

The compound metabolite binds to protein:
- A2m, Acta1, Actb, Ager, Alb, Atp5f1b, P4hb, Pdia3, Prdx2, Prdx6, Pura, Selenbp2, SERPINA1, Tpm1 (PMID 15892573)
- Hspa5, Rplp0, Rpsa, Ttr, Vcp (PMID 16206326)

The compound results in increased reduction of protein:
- Aldh2, Cbr2, Hspa5, Krt10, Msn, Prdx1, Vcl (PMID 19843705)
- Cycs (PMID 12049837)

The compound results in decreased reduction of protein:
- Aldh2, Anxa5, Ehd1, Spink5 (PMID 19843705)

The compound affects the expression of protein:
- Foxj1, Tubb4a (PMID 16239640)
- Gstm1, Gstm2 (PMID 10959795)

The compound affects the expression of mRNA:
- Gclc, Gclm, Gsr (PMID 38768835)
- Gstm3 (PMID 31020322)

The compound results in increased activity of protein:
- Gclc (PMID 10900227)
- Nfe2l2 (PMID 30114225)

The compound results in decreased activity of protein:
- Stat5b (PMID 30114225)

Interactions in context:
- [the compound co-treated with CFTR gene mutant form] results in decreased expression of ACO2 protein (PMID 19438287)
- AKT1 affects the susceptibility to the compound (PMID 22122896)
- [the compound co-treated with AKT1] results in increased expression of EIF4E protein (PMID 22122896)
- [the compound co-treated with AKT1] results in increased phosphorylation of EIF4E protein (PMID 22122896)
- CFTR gene mutant form affects the reaction [the compound results in decreased expression of ALDH1A1 protein] (PMID 19438287)
- [the compound co-treated with CFTR gene mutant form] results in decreased expression of ALDH1A1 mRNA (PMID 19438287)
- [the compound co-treated with CFTR gene mutant form] results in decreased expression of ALDH1A1 protein (PMID 19438287)
- CFTR gene mutant form affects the reaction [the compound results in decreased expression of ALDH2 protein] (PMID 19438287)
- [the compound co-treated with CFTR gene mutant form] results in decreased expression of ALDH2 protein (PMID 19438287)
- [the compound co-treated with CFTR gene mutant form] results in decreased expression of ATP5F1A protein (PMID 19438287)
- [the compound co-treated with CFTR gene mutant form] results in decreased expression of CAP1 protein (PMID 19438287)
- CFTR gene mutant form affects the reaction [the compound results in decreased expression of CBR2 protein] (PMID 19438287)
- [the compound co-treated with CFTR gene mutant form] results in decreased expression of CBR2 mRNA (PMID 19438287)
- [the compound co-treated with CFTR gene mutant form] results in decreased expression of CBR2 protein (PMID 19438287)
- [the compound co-treated with CFTR gene mutant form] results in decreased expression of CCT2 protein (PMID 19438287)
- [the compound co-treated with CFTR gene mutant form] results in decreased expression of CCT5 protein (PMID 19438287)
- [the compound co-treated with CFTR gene mutant form] results in decreased expression of DPYSL2 protein (PMID 19438287)
- [the compound co-treated with CFTR gene mutant form] results in decreased expression of EEF2 protein (PMID 19438287)
- [the compound co-treated with CFTR gene mutant form] results in decreased expression of EHD4 protein (PMID 19438287)
- [the compound co-treated with CFTR gene mutant form] results in decreased expression of EZR protein (PMID 19438287)
- [the compound co-treated with CFTR gene mutant form] results in decreased expression of KRT16 protein (PMID 19438287)
- [the compound co-treated with CFTR gene mutant form] results in decreased expression of LDHB protein (PMID 19438287)
- [the compound co-treated with CFTR gene mutant form] results in decreased expression of LMNA protein (PMID 19438287)
- [the compound co-treated with CFTR gene mutant form] results in decreased expression of MSN protein (PMID 19438287)
- [the compound co-treated with CFTR gene mutant form] results in decreased expression of PKM protein (PMID 19438287)
- [the compound co-treated with CFTR gene mutant form] results in decreased expression of RDX protein (PMID 19438287)
- [the compound co-treated with CFTR gene mutant form] results in decreased expression of SEC14L3 protein (PMID 19438287)
- [the compound co-treated with CFTR gene mutant form] results in decreased expression of SELENBP1 protein (PMID 19438287)
- [the compound co-treated with CFTR gene mutant form] results in decreased expression of TCP1 protein (PMID 19438287)
- [the compound co-treated with CFTR gene mutant form] results in decreased expression of VAT1 protein (PMID 19438287)
- [Gefitinib co-treated with the compound] affects the expression of CLDN2 mRNA (PMID 20935109)
- CYP2F2 protein results in increased abundance of the compound metabolite (PMID 15509722)
- CYP2F2 protein results in increased metabolism of and results in increased susceptibility to the compound (PMID 21730012, 22003090)
- CYP2F2 protein results in increased metabolism of the compound (PMID 21730012, 9293621)
- Estradiol affects the reaction [CYP2F2 protein affects the abundance of the compound metabolite] (PMID 16085760)
- [Gefitinib co-treated with the compound] affects the expression of EAR6 mRNA (PMID 20935109)
- [Gefitinib results in decreased activity of EGFR protein] which results in increased susceptibility to the compound (PMID 20935109)
- EPHX1 protein results in increased metabolism of the compound (PMID 18363382, 26840748)
- [EPHX1 protein results in increased metabolism of the compound] which results in increased chemical synthesis of 1,2-dihydroxy-1,2-dihydronaphthalene (PMID 18363382, 26840748)
- EPHX1 results in increased susceptibility to the compound (PMID 26840748)
- [propionamide analog results in decreased activity of EPHX1 protein] which results in increased glutathionylation of the compound (PMID 18363382)
- Buthionine Sulfoximine inhibits the reaction [GCLC protein results in decreased susceptibility to the compound] (PMID 12805647)
- Buthionine Sulfoximine inhibits the reaction [the compound results in increased activity of GCLC protein] (PMID 10900227)
- GCLC protein results in decreased susceptibility to the compound (PMID 10900227, 12805647)
- the compound results in increased expression of and results in increased activity of GCLC protein (PMID 12805647)
- [Gefitinib co-treated with the compound] affects the expression of GNMT mRNA (PMID 20935109)
- [Ergothioneine co-treated with the compound] results in increased expression of GSR mRNA (PMID 38768835)
- the compound promotes the reaction [Ergothioneine results in decreased expression of GSR mRNA] (PMID 38768835)
- [Gefitinib co-treated with the compound] affects the expression of LGALS9 mRNA (PMID 20935109)
- [Gefitinib co-treated with the compound] affects the expression of MUG1 mRNA (PMID 20935109)
- [Gefitinib co-treated with the compound] affects the expression of NDUFAF4 mRNA (PMID 20935109)
- NGF protein results in decreased susceptibility to the compound (PMID 20075049)
- [Gefitinib co-treated with the compound] affects the expression of OR52S19 mRNA (PMID 20935109)
- POR gene mutant form results in decreased susceptibility to the compound (PMID 32974682)
- [Gefitinib co-treated with the compound] affects the expression of S100A6 mRNA (PMID 20935109)
- [Gefitinib co-treated with the compound] affects the expression of S100A8 mRNA (PMID 20935109)
- [Gefitinib co-treated with the compound] affects the expression of S100A8 protein (PMID 20935109)
- the compound inhibits the reaction [Lipopolysaccharides results in increased expression of SAA3 mRNA] (PMID 21399660)
- the compound inhibits the reaction [SAA3 protein results in increased expression of SAA3 mRNA] (PMID 21399660, 21399660)
- the compound inhibits the reaction [SAA3 protein results in increased expression of TNF mRNA] (PMID 21399660)
- [Ergothioneine co-treated with the compound] results in decreased expression of SCGB1A1 mRNA (PMID 38768835)
- [Gefitinib co-treated with the compound] affects the expression of SLC10A3 mRNA (PMID 20935109)
- [Ergothioneine co-treated with the compound] results in increased expression of SLC22A4 mRNA (PMID 38768835)
- [Gefitinib co-treated with the compound] affects the expression of STFA3 mRNA (PMID 20935109)
- [Gefitinib co-treated with the compound] affects the expression of SYNPO mRNA (PMID 20935109)
- the compound inhibits the reaction [lipopolysaccharide, E coli O55-B5 results in increased expression of TNF protein] (PMID 17526599)
- [Gefitinib co-treated with the compound] affects the expression of TRIM23 mRNA (PMID 20935109)
- TRP53 protein affects the susceptibility to the compound (PMID 10802220)
- TRPA1 results in increased susceptibility to the compound (PMID 20176620)
- [Gefitinib co-treated with the compound] affects the expression of TSC22D1 mRNA (PMID 20935109)
- [Gefitinib co-treated with the compound] affects the expression of ZC3H3 mRNA (PMID 20935109)
- [Gefitinib co-treated with the compound] affects the expression of ZFP35 mRNA (PMID 20935109)

Effects on cell and tissue processes:
- [the compound affects amino acid biosynthetic process] which affects the abundance of Amino Acids metabolite, in Lung (PMID 34498071)
- the compound results in decreased ATP biosynthetic process, in Hepatocytes (PMID 24361489)
- the compound results in decreased ATP biosynthetic process, in Lung (PMID 24361489)
- the compound results in increased cell death, in Lung, Epithelial Cells (PMID 28599267)
- the compound results in decreased cell population proliferation, in Hepatocytes (PMID 24361489)
- the compound results in increased cellular response to DNA damage stimulus, in Lung (PMID 30684585)
- the compound results in decreased glutathione biosynthetic process, in Hepatocytes (PMID 24361489)
- the compound results in decreased glutathione biosynthetic process, in Lung (PMID 24361489)
- [Ergothioneine co-treated with the compound] affects glutathione metabolic process, in Lung (PMID 38768835)
- [[Ergothioneine co-treated with the compound] affects glutathione metabolic process] which affects the abundance of Glutathione Disulfide, in Lung (PMID 38768835)
- the compound affects glutathione metabolic process, in Liver (PMID 38768835)
- [the compound affects glutathione metabolic process] which results in decreased abundance of Glutathione, in Liver (PMID 38768835)
- [the compound affects glutathione metabolic process] which results in increased abundance of Glutathione Disulfide, in Liver (PMID 38768835)
- [the compound affects lipid metabolic process] which affects the abundance of Lipids metabolite, in Lung (PMID 34498071)
- Ergothioneine inhibits the reaction [the compound results in increased necrotic cell death], in Bronchioles (PMID 38768835)
- the compound results in increased necrotic cell death, in Bronchioles (PMID 38768835)
- [the compound affects phospholipid metabolic process] which affects the abundance of Phospholipids metabolite, in Lung (PMID 34498071)
- [EPHX1 protein results in increased metabolism of the compound] which results in increased positive regulation of cell death, in Lung (PMID 26840748)
- the compound results in increased positive regulation of cell death, in Bronchi, Epithelium (PMID 2050025)
- Piperonyl Butoxide results in decreased [the compound results in increased positive regulation of cell death], in Bronchi, Epithelium (PMID 2050025)
- the compound results in increased positive regulation of cell population proliferation, in Lung, Epithelial Cells (PMID 32974682)
- POR gene mutant form inhibits the reaction [the compound results in increased positive regulation of cell population proliferation], in Lung, Epithelial Cells (PMID 32974682)
- [the compound affects sphingolipid metabolic process] which affects the abundance of Sphingolipids metabolite, in Lung (PMID 34498071)
- Ergothioneine inhibits the reaction [the compound results in increased vacuole organization], in Bronchioles, Epithelial Cells (PMID 38768835)
- the compound results in increased vacuole organization, in Bronchioles, Epithelial Cells (PMID 38768835)

Compound: naphthalene (MeSH C031721)
